Reaction catalysed:
- [L-4-(L-arginin-2-N-yl)aspartate](n) + L-aspartate + ATP = [L-4-(L-arginin-2-N-yl)aspartate](n)-L-aspartate + ADP + phosphate + H(+)
Rhea reactions: [L-4-(L-arginin-2-N-yl)aspartate](n) + L-aspartate + ATP = [L-4-(L-arginin-2-N-yl)aspartate](n)-L-aspartate + ADP + phosphate + H(+) (RHEA:13277)

Swiss-Prot proteins (5 in 5 organisms):
- Crocosphaera subtropica (strain ATCC 51142 / BH68) (Cyanothece sp. (strain ATCC 51142)): cphA (Q9KGY4)
- Geminocystis herdmanii (strain PCC 6308) (Synechocystis sp. (strain PCC 6308)): cphA (P56947)
- Nostoc sp. (strain PCC 7120 / SAG 25.82 / UTEX 2576): cphA (P58572)
- Synechocystis sp. (strain ATCC 27184 / PCC 6803 / Kazusa): cphA (P73833)
- Trichormus variabilis (strain ATCC 29413 / PCC 7937) (Anabaena variabilis): cphA (O86109)

This is EC 6.3.2.29, cyanophycin synthase (L-aspartate-adding).
Other names: cyanophycin synthetase; multi-L-arginyl-poly-L-aspartate synthase
Class: Ligases (EC 6.-.-.-) > Forming carbon-nitrogen bonds (EC 6.3.-.-) > Acid--amino-acid ligases (peptide synthases) (EC 6.3.2.-)
Comments:
- Both this enzyme and EC 6.3.2.30 are required for the elongation of cyanophycin, which is a protein-like cell inclusion that is unique to cyanobacteria and acts as a temporary nitrogen store.
- Both enzymes are found in the same protein but have different active sites.
- Both L-Asp and L-Arg must be present before either enzyme will display significant activity.
